Kluyveromyces_marxianus-GEM: Aminobenzoate degradation
Organism: Kluyveromyces marxianus
4 reactions and 5 genes.

- 4-nitrophenyl phosphate + H2O => 4-nitrophenol + phosphate in the cytoplasm. 4-Nitrophenyl phosphate phosphohydrolase (EC 3.1.3.1, 3.1.3.2, 3.1.3.41), encoded by PHO13 or PHO8. KEGG R03024.
- 4-nitrophenyl phosphate + H2O => 4-nitrophenol + phosphate in the mitochondrion. 4-Nitrophenyl phosphate phosphohydrolase (EC 3.1.3.1, 3.1.3.2, 3.1.3.41), encoded by PHO13 or PHO8. KEGG R03024.
- benzamide + H+ + H2O <=> ammonium + benzoate in the cytoplasm. Acylamide aminohydrolase (EC 3.5.1.4), encoded by KLMA_50328 or amdS or amdS or amdS. KEGG R05590.
- oxygen + parathion + reduced flavoprotein <=> H2O + oxidized flavoprotein + paraoxon + polysulphur in the endoplasmic Reticulum. Parathion,reduced-flavoprotein:oxygen oxidoreductase (EC 1.14.14.1), encoded by DIT2. KEGG R05259.

Genes: PHO13, PHO8, KLMA_50328, amdS, DIT2